Reaction: D-galactose + Glucosylceramide = Lactosylceramide + H2O
Not balanced or not checked.
Compounds:
- D-galactose (MNXM1108176; chebi:4139), C6H12O6, charge 0, SMILES OC[C@H]1OC(O)[C@H](O)[C@@H](O)[C@H]1O
- Glucosylceramide (MNXM728864; keggG:G10238)
- Lactosylceramide (MNXM732117; keggG:G00092)
- H2O (WATER; mnx:WATER), H2O, charge 0, SMILES [H]O[H]

The same reaction in each source database:
- KEGG: Lactosylceramide + H2O <=> Glucosylceramide + D-Galactose

Names: beta-galactosidase
EC numbers: 3.2.1.23 (beta-galactosidase)
Source identifiers: KEGG R06099
MetaNetX MNXR148115
